MNXR178317: RXN-9254.c

Reaction: Heliannuol C (MNXM126391) = 2,2,6,9-tetramethyl-3,6-dihydro-2H-1-benzoxocine-3,8-diol (MNXM468539)
Not balanced or not checked.

The same reaction in each source database:
- ModelSEED rxn28455 (RXN-9254.c): 2,2,6,9-tetramethyl-3,6-dihydro-2H-1-benzoxocine-3,8-diol = (3R,5S)-5-ethenyl-2,2,8-trimethyl-2,3,4,5-tetrahydro-1-benzoxepine-3,7-diol
